One subsystem of iUMNK88_1353, a genome-scale metabolic model of Escherichia coli UMNK88: 12 reactions and 13 genes.

1. Glucose 6-phosphate dehydrogenase, EC 1.1.1.363, 1.1.1.49
   D-Glucose 6-phosphate + NADP+ <=> 6-phospho-D-glucono-1,5-lactone + H+ + NADPH  (cytosol)
   Genes: zwf [UMNK88_2323]

2. 6-phosphogluconolactonase, EC 3.1.1.31
   6-phospho-D-glucono-1,5-lactone + H2O => 6-Phospho-D-gluconate + H+  (cytosol)
   Genes: UMNK88_806

3. Phosphogluconate dehydrogenase, EC 1.1.1.44, 1.1.1.351
   6-Phospho-D-gluconate + NADP+ => CO2 + NADPH + D-Ribulose 5-phosphate  (cytosol)
   Genes: gnd [UMNK88_2577]

4. Ribulose 5-phosphate 3-epimerase, EC 5.1.3.1
   D-Ribulose 5-phosphate <=> D-Xylulose 5-phosphate  (cytosol)
   Genes: rpe [UMNK88_4152]

5. Transketolase, EC 2.2.1.1
   Alpha-D-Ribose 5-phosphate + D-Xylulose 5-phosphate <=> Glyceraldehyde 3-phosphate + Sedoheptulose 7-phosphate  (cytosol)
   Genes: tkt [UMNK88_3059]

6. Transaldolase, EC 2.2.1.2
   Glyceraldehyde 3-phosphate + Sedoheptulose 7-phosphate <=> D-Erythrose 4-phosphate + D-Fructose 6-phosphate  (cytosol)
   Genes: tal [UMNK88_3058] or talB [UMNK88_7]

7. Sedoheptulose 1,7-bisphosphate D-glyceraldehyde-3-phosphate-lyase, EC 4.1.2.13
   Sedoheptulose 1,7-bisphosphate <=> Dihydroxyacetone phosphate + D-Erythrose 4-phosphate  (cytosol)
   Genes: fbaA [UMNK88_3621]

8. Transketolase, EC 2.2.1.1
   D-Erythrose 4-phosphate + D-Xylulose 5-phosphate <=> D-Fructose 6-phosphate + Glyceraldehyde 3-phosphate  (cytosol)
   Genes: tkt [UMNK88_3059]

9. Phosphofructokinase (s7p), EC 2.7.1.11
   ATP + Sedoheptulose 7-phosphate => ADP + H+ + Sedoheptulose 1,7-bisphosphate  (cytosol)
   Genes: pfkA [UMNK88_4753]

10. Ribose-5-phosphate isomerase, EC 5.3.1.6
   Alpha-D-Ribose 5-phosphate <=> D-Ribulose 5-phosphate  (cytosol)
   Genes: rpiA [UMNK88_3609] or rpiB [UMNK88_4955]

11. 6-phosphogluconate dehydratase, EC 4.2.1.12
   6-Phospho-D-gluconate => 2-Dehydro-3-deoxy-D-gluconate 6-phosphate + H2O  (cytosol)
   Genes: edd [UMNK88_2322]

12. 2-dehydro-3-deoxy-phosphogluconate aldolase, EC 4.1.2.14, 4.1.2.55
   2-Dehydro-3-deoxy-D-gluconate 6-phosphate => Glyceraldehyde 3-phosphate + Pyruvate  (cytosol)
   Genes: eda [UMNK88_2321]

Subsystem: Pentose Phosphate Pathway